mhqR regulon
Bacillus subtilis subsp. subtilis str. 168, Abasy Atlas

Regulator gene: BSU13670, transcriptional regulator (MarR family)

Repressed targets (7):
- mhqP (BSU05500), putative membrane bound oxidoreductase: weak evidence
- azoR2 (BSU33540), NADH:dichloroindophenol oxidoreductase (2-methylhydroquinone resistance): weak evidence
- mhqA (BSU12870), ring-cleaving dioxygenase MhqA: weak evidence
- mhqD (BSU19560), putative hydrolase: weak evidence
- mhqE (BSU19570), putative thiol-dependent lyase/dioxygenase: weak evidence
- mhqN (BSU05480), putative oxidoreductase: weak evidence
- mhqO (BSU05490), putative dioxygenase: weak evidence
